Signaling by PTK6

Organism: Homo sapiens
Source: Reactome R-HSA-8848021

PTK6 (BRK) is an oncogenic non-receptor tyrosine kinase that functions downstream of ERBB2 (HER2) (Xiang et al. 2008, Peng et al. 2015) and other receptor tyrosine kinases, such as EGFR (Kamalati et al. 1996) and MET (Castro and Lange 2010). Since ERBB2 forms heterodimers with EGFR and since MET can heterodimerize with both ERBB2 and EGFR (Tanizaki et al. 2011), it is not clear if MET and EGFR activate PTK6 directly or act through ERBB2. Levels of PTK6 increase under hypoxic conditions (Regan Anderson et al. 2013, Pires et al. 2014). The kinase activity of PTK6 is negatively regulated by PTPN1 phosphatase (Fan et al. 2013) and SRMS kinase (Fan et al. 2015), as well as the STAT3 target SOCS3 (Gao et al. 2012).
PTK6 activates STAT3-mediated transcription (Ikeda et al. 2009, Ikeda et al. 2010) and may also activate STAT5-mediated transcription (Ikeda et al. 2011). PTK6 promotes cell motility and migration by regulating the activity of RHO GTPases RAC1 (Chen et al. 2004) and RHOA (Shen et al. 2008), and possibly by affecting motility-related kinesins (Lukong and Richard 2008). PTK6 crosstalks with AKT1 (Zhang et al. 2005, Zheng et al. 2010) and RAS signaling cascades (Shen et al. 2008, Ono et al. 2014) and may be involved in MAPK7 (ERK5) activation (Ostrander et al. 2007, Zheng et al. 2012). PTK6 enhances EGFR signaling by inhibiting EGFR down-regulation (Kang et al. 2010, Li et al. 2012, Kang and Lee 2013). PTK6 may also enhance signaling by IGF1R (Fan et al. 2013) and ERBB3 (Kamalati et al. 2000).
PTK6 promotes cell cycle progression by phosphorylating and inactivating CDK inhibitor CDKN1B (p27) (Patel et al. 2015).
PTK6 activity is upregulated in osteopontin (OPN or SPP1)-mediated signaling, leading to increased VEGF expression via PTK6/NF-kappaB/ATF4 signaling path. PTK6 may therefore play a role in VEGF-dependent tumor angiogenesis (Chakraborty et al. 2008).
PTK6 binds and phosphorylates several nuclear RNA-binding proteins, including SAM68 family members (KHDRSB1, KHDRSB2 and KHDRSB3) (Derry et al. 2000, Haegebarth et al. 2004, Lukong et al. 2005) and SFPQ (PSF) (Lukong et al. 2009). The biological role of PTK6 in RNA processing is not known.
For a review of PTK6 function, please refer to Goel and Lukong 2015.
Evidence (PubMed): 20606012, 15539407, 25019382, 11114724, 23352614, 24788754, 15471878, 18077133, 22231447, 18829532, 18719096, 17483331, 20554524, 16179349, 21847121, 19393627, 8940083, 25897081, 23814047, 23928995, 19439179, 10913193, 22084245, 15572663, 22547065, 20687930, 18172307, 25733683, 20929863, 26247733, 21205088, 25999240

Parent pathway: Signaling by Non-Receptor Tyrosine Kinases
Child pathways:
- PTK6 Activates STAT3
- PTK6 Regulates Proteins Involved in RNA Processing
- ERBB2 Activates PTK6 Signaling
- PTK6 Regulates RTKs and Their Effectors AKT1 and DOK1
- PTK6 Expression
- PTK6 promotes HIF1A stabilization
- PTK6 Down-Regulation
- PTK6 Regulates Cell Cycle
- PTK6 Regulates RHO GTPases, RAS GTPase and MAP kinases

Genes (sub-pathways included) (55): AKT1, ARAP1, ARHGAP35, BCAR1, BTC, CBL, CCND1, CCNE1, CDK2, CDK4, CDKN1B, CRK, DOCK1, DOK1, EGF, EGFR, ELMO1, ELMO2, EPAS1, ERBB2, ERBB3, ERBB4, EREG, GPNMB, HBEGF, HIF1A, HRAS, KHDRBS1, KHDRBS2, KHDRBS3, KRAS, LINC01139, LRRK2, NR3C1, NRAS, NRG1, NRG2, NRG3, NRG4, PELP1, PTK6, PTPN1, PXN, RAC1, RASA1, RHOA, RPS27A, SFPQ, SOCS3, SRMS, STAP2, STAT3, UBA52, UBB, UBC